Curated chemical-gene interactions, Comparative Toxicogenomics Database
Organism: Mus musculus

The compound results in increased expression of mRNA:
- Acox1, Cd36, Flg, Loricrin, Lpl, Pltp, Pparg, S100a8, Tslp (PMID 36435305)
- Cyp4a14, Ehhadh, Fabp1, Mogat1, Pdk4, Scd1 (PMID 23567314)

The compound results in decreased expression of mRNA:
- Ccnd1, Cyp2b10, Gadd45b, Serpina1a (PMID 23567314)
- Ppard (PMID 36435305)

The compound results in increased expression of protein:
- Alpl (PMID 36435305)

The compound affects the expression of mRNA:
- Cpt1b (PMID 23567314)

The compound results in increased activity of protein:
- Ppara (PMID 22107727)

Interactions in context:
- [perfluorooctane sulfonic acid co-treated with perfluorooctanoic acid co-treated with perfluorohexanesulfonic acid co-treated with perfluorodecanoic acid co-treated with the compound co-treated with perfluoroundecanoic acid co-treated with perfluoro-n-nonanoic acid] results in decreased expression of HSD3B1 mRNA (PMID 39933620)
- [perfluorooctane sulfonic acid co-treated with perfluorooctanoic acid co-treated with perfluorohexanesulfonic acid co-treated with perfluorodecanoic acid co-treated with the compound co-treated with perfluoroundecanoic acid co-treated with perfluoro-n-nonanoic acid] results in decreased expression of HSD3B1 protein (PMID 39933620)
- [perfluorooctane sulfonic acid co-treated with perfluorooctanoic acid co-treated with perfluorohexanesulfonic acid co-treated with perfluorodecanoic acid co-treated with the compound co-treated with perfluoroundecanoic acid co-treated with perfluoro-n-nonanoic acid] results in decreased expression of SOD1 mRNA (PMID 39933620)

Effects on cell and tissue processes:
- [perfluorooctane sulfonic acid co-treated with perfluorooctanoic acid co-treated with perfluorohexanesulfonic acid co-treated with perfluorodecanoic acid co-treated with the compound co-treated with perfluoroundecanoic acid co-treated with perfluoro-n-nonanoic acid] affects ATP metabolic process, in Granulosa Cells, Cells, Cultured, Mitochondria (PMID 39933620)
- [[perfluorooctane sulfonic acid co-treated with perfluorooctanoic acid co-treated with perfluorohexanesulfonic acid co-treated with perfluorodecanoic acid co-treated with the compound co-treated with perfluoroundecanoic acid co-treated with perfluoro-n-nonanoic acid] affects ATP metabolic process] which results in decreased abundance of Adenosine Triphosphate, in Granulosa Cells, Cells, Cultured, Mitochondria (PMID 39933620)
- [perfluorooctane sulfonic acid co-treated with perfluorooctanoic acid co-treated with perfluorohexanesulfonic acid co-treated with perfluorodecanoic acid co-treated with the compound co-treated with perfluoroundecanoic acid co-treated with perfluoro-n-nonanoic acid] affects estrogen secretion, in Granulosa Cells, Cells, Cultured, Extracellular Fluid (PMID 39933620)
- [[perfluorooctane sulfonic acid co-treated with perfluorooctanoic acid co-treated with perfluorohexanesulfonic acid co-treated with perfluorodecanoic acid co-treated with the compound co-treated with perfluoroundecanoic acid co-treated with perfluoro-n-nonanoic acid] affects estrogen secretion] which results in decreased secretion of Estradiol, in Granulosa Cells, Cells, Cultured, Extracellular Fluid (PMID 39933620)
- the compound promotes the reaction [Rosiglitazone promotes the reaction [[1-Methyl-3-isobutylxanthine co-treated with INS1 protein co-treated with Dexamethasone] results in increased fat cell differentiation]], in 3T3-L1 Cells (PMID 34800597)
- [perfluorooctane sulfonic acid co-treated with perfluorooctanoic acid co-treated with perfluorohexanesulfonic acid co-treated with perfluorodecanoic acid co-treated with the compound co-treated with perfluoroundecanoic acid co-treated with perfluoro-n-nonanoic acid] affects lipid oxidation, in Granulosa Cells, Cells, Cultured (PMID 39933620)
- [[perfluorooctane sulfonic acid co-treated with perfluorooctanoic acid co-treated with perfluorohexanesulfonic acid co-treated with perfluorodecanoic acid co-treated with the compound co-treated with perfluoroundecanoic acid co-treated with perfluoro-n-nonanoic acid] affects regulation of mitochondrial membrane potential] which results in increased mitochondrial depolarization, in Granulosa Cells, Cells, Cultured, Mitochondria (PMID 39933620)
- [perfluorooctane sulfonic acid co-treated with perfluorooctanoic acid co-treated with perfluorohexanesulfonic acid co-treated with perfluorodecanoic acid co-treated with the compound co-treated with perfluoroundecanoic acid co-treated with perfluoro-n-nonanoic acid] results in increased mitochondrial depolarization, in Granulosa Cells, Cells, Cultured, Mitochondria (PMID 39933620)
- [perfluorooctane sulfonic acid co-treated with perfluorooctanoic acid co-treated with perfluorohexanesulfonic acid co-treated with perfluorodecanoic acid co-treated with the compound co-treated with perfluoroundecanoic acid co-treated with perfluoro-n-nonanoic acid] results in decreased oxidative phosphorylation, in Granulosa Cells, Cells, Cultured, Mitochondria (PMID 39933620)
- [perfluorooctane sulfonic acid co-treated with perfluorooctanoic acid co-treated with perfluorohexanesulfonic acid co-treated with perfluorodecanoic acid co-treated with the compound co-treated with perfluoroundecanoic acid co-treated with perfluoro-n-nonanoic acid] affects progesterone secretion, in Granulosa Cells, Cells, Cultured, Extracellular Fluid (PMID 39933620)
- [[perfluorooctane sulfonic acid co-treated with perfluorooctanoic acid co-treated with perfluorohexanesulfonic acid co-treated with perfluorodecanoic acid co-treated with the compound co-treated with perfluoroundecanoic acid co-treated with perfluoro-n-nonanoic acid] affects progesterone secretion] which results in decreased secretion of Progesterone, in Granulosa Cells, Cells, Cultured, Extracellular Fluid (PMID 39933620)
- [perfluorooctane sulfonic acid co-treated with perfluorooctanoic acid co-treated with perfluorohexanesulfonic acid co-treated with perfluorodecanoic acid co-treated with the compound co-treated with perfluoroundecanoic acid co-treated with perfluoro-n-nonanoic acid] affects reactive oxygen species metabolic process, in Granulosa Cells, Cells, Cultured (PMID 39933620)
- [[perfluorooctane sulfonic acid co-treated with perfluorooctanoic acid co-treated with perfluorohexanesulfonic acid co-treated with perfluorodecanoic acid co-treated with the compound co-treated with perfluoroundecanoic acid co-treated with perfluoro-n-nonanoic acid] affects reactive oxygen species metabolic process] which results in increased abundance of Reactive Oxygen Species, in Granulosa Cells, Cells, Cultured (PMID 39933620)
- [perfluorooctane sulfonic acid co-treated with perfluorooctanoic acid co-treated with perfluorohexanesulfonic acid co-treated with perfluorodecanoic acid co-treated with the compound co-treated with perfluoroundecanoic acid co-treated with perfluoro-n-nonanoic acid] affects regulation of mitochondrial membrane potential, in Granulosa Cells, Cells, Cultured, Mitochondria (PMID 39933620)
- [perfluorooctane sulfonic acid co-treated with perfluorooctanoic acid co-treated with perfluorohexanesulfonic acid co-treated with perfluorodecanoic acid co-treated with the compound co-treated with perfluoroundecanoic acid co-treated with perfluoro-n-nonanoic acid] results in decreased superoxide dismutase activity, in Granulosa Cells, Cells, Cultured (PMID 39933620)

Compound: perfluoro-n-heptanoic acid (MeSH C101815)
